EC 2.7.7.30: fucose-1-phosphate guanylyltransferase (BRENDA)
Reaction: GTP + beta-L-fucose 1-phosphate = diphosphate + GDP-L-fucose
Class: Transferases > Transferring phosphorus-containing groups > Nucleotidyltransferases
Synonyms: AtFKGP, FKP, GDP-fucose pyrophosphorylase, GDP-L-Fuc pyrophosphorylase, GDP-L-fucose pyrophosphorylase, GDP-L-fucose pyrophosphorylase (Fpgt), GDP-L-fucose-synthesizing enzymes, GDPfucose pyrophosphorylase, GFPP, GTP fucose pyrophosphorylase, GTP fucose pyrophosphorylase (GFPP), guanosine diphosphate L-fucose pyrophosphorylase, guanosine triphosphate fucose pyrophosphorylase (GFPP), L-fucokinase/GDP-fucose pyrophosphorylase
BRENDA pathways: d-mannose degradation
KEGG pathways: Amino sugar and nucleotide sugar metabolism; Biosynthesis of secondary metabolites; Fructose and mannose metabolism; Starch and sucrose metabolism
MetaCyc pathways: CMP-legionaminate biosynthesis I; GDP-L-fucose biosynthesis II (from L-fucose); GDP-alpha-D-glucose biosynthesis; GDP-mannose biosynthesis

Ishihara, H.; Heath, E.C. The metabolism of L-fucose. IV. The biosynthesis of guanosine diphosphate L-fucose in porcine liver (1968), J. Biol. Chem., 243, 1110-1115.
Organisms: Sus scrofa
Substrates and products: diphosphate + GDP-L-fucose <=> GTP + L-fucose 1-phosphate; GTP + alpha-D-mannose 1-phosphate -> diphosphate + GDP-alpha-D-mannopyranose (17.5% of activity with GDP-L-fucose); GTP + L-fucose 1-phosphate <=> diphosphate + GDP-L-fucose (specific for GTP); UTP + L-fucose 1-phosphate -> diphosphate + UDP-L-fucose (18.7% of activity with GTP)
Metals and ions: Co2+ (can partially replace Mg2+ in activation); Mg2+ (divalent cation required, Mg2+ most effective)
KM: 0.12 mM for GDP-L-fucose
Specific activity: 0.0036 µmol/min/mg
Source tissue: liver
pH optimum: 7.8
pH range: 6-9.5 (approx. 85% of maximal activity at pH 6.0, approx. 70% of maximal activity at pH 9.5)
Storage: -16°C, 10 mM dithioerythritol, 24 hours, 30-35% loss of activity; -16°C, 24 hours, 80% loss of activity; 0°C, 24 hours, 85% loss of activity
Purification: protamine sulfate, ammonium sulfate, calcium phosphate gel, Sephadex G-100, DEAE-cellulose, alumina C-gamma

Coates, S.W.; Gurney, T.; Sommers, L.W.; Yeh, M.; Hirschberg, C.B. Subcellular localization of sugar nucleotide synthetases (1980), J. Biol. Chem., 255, 9225-9229.
Organisms: Mus musculus
Substrates and products: GTP + L-fucose 1-phosphate -> diphosphate + GDP-L-fucose
Localisation: cytoplasm
Source tissue: L-929 cell (D51 cell, clonal derivative of mouse L 929 cell)

Stiller, R.; Thiem, J. Enzymatic synthesis of beta-L-fucose-1-phosphate and GDP-fucose (1992), Liebigs Ann. Chem., 1992, 461-466.
Organisms: Sus scrofa
Natural substrates and products: GTP + L-fucose 1-phosphate <=> diphosphate + GDP-L-fucose (pathway of fucose production, an important component of complex heterooligosaccharides)
Substrates and products: GTP + L-fucose 1-phosphate -> diphosphate + GDP-L-fucose
Source tissue: submaxillary gland
Application: synthesis (enzymatic synthesis of GDP-fucose)

Pastuszak, I.; Ketchum, C.; Hermanson, G.; Sjoberg, E.J.; Drake, R.; Elbein, A.D. GDP-L-fucose pyrophosphorylase. Purification, cDNA cloning, and properties of the enzyme (1998), J. Biol. Chem., 273, 30165-30174.
Organisms: Cricetulus griseus, Sus scrofa, Homo sapiens
Protein: FPGT (O14772) [Homo sapiens]
Substrates and products: ATP + L-fucose 1-phosphate -> diphosphate + ADP-L-fucose (approx. 50% of activity with) [Sus scrofa]; GTP + D-arabinose 1-phosphate -> GDP-D-arabinopyranoside + diphosphate (5-10% of activity with L-fucose) [Sus scrofa]; GTP + L-fucose 1-phosphate <=> diphosphate + GDP-L-fucose [Sus scrofa]; ITP + L-fucose 1-phosphate -> diphosphate + IDP-L-fucose [Sus scrofa]
Metals and ions: Co2+ (similar activation as with Mn2+ at 6 mM) [Sus scrofa]; Mg2+ (divalent cation required for activity, maximum activity at 6-8 mM Mg2+) [Sus scrofa]; Mn2+ (approx. 70% of activity with Mg2+ at 4 mM, inhibition above) [Sus scrofa]
KM: 0.054 mM for GTP (pH 7.8, 37°C) [Sus scrofa]; 0.06 mM for fucose 1-phosphate (pH 7.8, 37°C) [Sus scrofa]; 0.12 mM for GDP-L-fucose (pH 7.8, 37°C) [Sus scrofa]; 0.135 mM for diphosphate (pH 7.8, 37°C) [Sus scrofa]
Source tissue: aorta [Sus scrofa]; CHO cell [Cricetulus griseus]; colon (mRNA detected by northern analysis) [Homo sapiens]; heart [Sus scrofa]; kidney [Sus scrofa]; liver [Sus scrofa]; lung [Sus scrofa]; ovary (mRNA detected by northern analysis) [Homo sapiens]; pancreas [Sus scrofa]; prostate (mRNA detected by northern analysis) [Homo sapiens]; small intestine (mRNA detected by northern analysis) [Homo sapiens]; spleen [Sus scrofa]; spleen (mRNA detected by northern analysis) [Homo sapiens]; testis (mRNA detected by northern analysis) [Homo sapiens]
Subunits: monomer (1 * 61000, SDS-PAGE) [Sus scrofa]
Molecular weight: 61000 Da (gel filtration) [Sus scrofa]
pH optimum: 6.8-7.8 [Sus scrofa]
Storage: -20°C, 50 mM sucrose, several months, no loss of activity [Sus scrofa]
Cloning: expression of cDNA in murine myeloma cell line, i.e. NSO cells, and in Sf9 cells [Sus scrofa]
Purification: polyethylene glycol, DE-52, Phenyl-Sepharose, hydroxylapatite, Sephacryl S-300, Red-Sepharose, chromatofocusing [Sus scrofa]

Druzhinina, T.N.; Utkina, N.S.; Chan, K.; Strecker, G.; Shibaev, V.N. Activity of enzymes catalyzing formation of b-L-fucosyl phosphate and GDP-b-L-fucose in amphibian tissues and their application in chemo-enzymic synthesis of GDP-b-L-fucose (1999), Biochemistry (Moscow), 64, 783-787.
Organisms: Bufo bufo, Pleurodeles waltl
Substrates and products: GTP + L-fucose 1-phosphate -> diphosphate + GDP-L-fucose [Bufo bufo, Pleurodeles waltl]
Source tissue: liver [Pleurodeles waltl]; oviduct [Pleurodeles waltl]

Quirk, S.; Seley, K.L. Substrate discrimination by the human GTP fucose pyrophosphorylase (2005), Biochemistry, 44, 10854-10863.
Organisms: Homo sapiens
Substrates and products: 2-amino-6-chloropurine-beta-D-riboside 5'-triphosphate + L-fucose 1-phosphate -> diphosphate + 2-amino-6-chloropurine-beta-D-riboside 5'-(alpha-L-fucosyl)diphosphate; 2-aminoadenosine triphosphate + L-fucose 1-phosphate -> diphosphate + (2-aminoadenosine diphosphate)-L-fucose; 7-deazaguanosine triphosphate + L-fucose 1-phosphate -> diphosphate + (7-deazaguanosine diphosphate)-L-fucose; 8-oxoguanosine triphosphate + L-fucose 1-phosphate -> diphosphate + (8-oxoguanosine diphosphate)-L-fucose; ATP + L-fucose 1-phosphate -> diphosphate + ADP-L-fucose; GTP + D-arabinose 1-phosphate -> diphosphate + GDP-arabinose; GTP + D-fructose 1-phosphate -> diphosphate + GDP-fructose; GTP + D-galactose 1-phosphate -> diphosphate + GDP-galactose; GTP + D-glucosamine 1-phosphate -> diphosphate + GDP-glucosamine; GTP + D-glucose 1,6-diphosphate -> diphosphate + ?; GTP + D-glucose 1-phosphate -> diphosphate + GDP-glucose; GTP + D-mannose 1-phosphate -> diphosphate + GDP-mannose; GTP + L-fucose 1-phosphate -> diphosphate + GDP-L-fucose; ITP + L-fucose 1-phosphate -> diphosphate + IDP-L-fucose; N1-methylguanosine triphosphate + L-fucose 1-phosphate -> diphosphate + (N1-methylguanosine diphosphate)-L-fucose; N2-methylguanosine triphosphate + L-fucose 1-phosphate -> diphosphate + (N2-methylguanosine diphosphate)-L-fucose; O6-methylguanosine triphosphate + L-fucose 1-phosphate -> diphosphate + (O6-methylguanosine diphosphate)-L-fucose; tricyclic guanosine triphosphate + L-fucose 1-phosphate -> diphosphate + (tricyclic guanosine diphosphate)-L-fucose; xanthosine triphosphate + L-fucose 1-phosphate -> diphosphate + (xanthosine diphosphate)-L-fucose
KM: 0.0502 mM for GTP (pH 7.0, 37°C); 0.0616 mM for ITP (pH 7.0, 37°C); 0.0636 mM for 8-oxoguanosine triphosphate (pH 7.0, 37°C); 0.067 mM for L-fucose 1-phosphate (pH 7.0, 37°C); 0.0754 mM for 7-deazaguanosine triphosphate (pH 7.0, 37°C); 0.0854 mM for D-arabinose 1-phosphate (pH 7.0, 37°C); 0.121 mM for O6-methylguanosine triphosphate (pH 7.0, 37°C); 0.163 mM for 2-amino-6-chloropurine-beta-D-riboside 5'-triphosphate (pH 7.0, 37°C); 0.21 mM for 2-aminoadenosine triphosphate (pH 7.0, 37°C); 0.232 mM for tricyclic guanosine triphosphate (pH 7.0, 37°C); 0.346 mM for D-glucose 1-phosphate (pH 7.0, 37°C); 0.423 mM for N1-methylguanosine triphosphate (pH 7.0, 37°C); 0.516 mM for ATP (pH 7.0, 37°C); 0.542 mM for D-mannose 1-phosphate (pH 7.0, 37°C); 0.621 mM for D-glucose 1,6-diphosphate (pH 7.0, 37°C); 0.677 mM for D-galactose 1-phosphate (pH 7.0, 37°C); 0.823 mM for D-Fructose 1-phosphate (pH 7.0, 37°C); 0.823 mM for xanthosine triphosphate (pH 7.0, 37°C); 0.828 mM for D-glucosamine 1-phosphate (pH 7.0, 37°C); 1.263 mM for N2-methylguanosine triphosphate (pH 7.0, 37°C)
kcat: 0.009 s-1 for ATP (pH 7.0, 37°C); 0.009 s-1 for N2-methylguanosine triphosphate (pH 7.0, 37°C); 0.02 s-1 for N1-methylguanosine triphosphate (pH 7.0, 37°C); 0.03 s-1 for fructose 1-phosphate (pH 7.0, 37°C); 0.03 s-1 for xanthosine triphosphate (pH 7.0, 37°C); 0.09 s-1 for O6-methylguanosine triphosphate (pH 7.0, 37°C); 0.18 s-1 for glucose 1,6-diphosphate (pH 7.0, 37°C); 0.2 s-1 for mannose 1-phosphate (pH 7.0, 37°C); 0.21 s-1 for glucosamine 1-phosphate (pH 7.0, 37°C); 0.23 s-1 for Galactose 1-phosphate (pH 7.0, 37°C); 0.27 s-1 for 2-amino-6-chloropurine-beta-D-riboside 5'-triphosphate (pH 7.0, 37°C); 0.29 s-1 for tricyclic guanosine triphosphate (pH 7.0, 37°C); 0.32 s-1 for glucose 1-phosphate (pH 7.0, 37°C); 0.32 s-1 for 2-aminoadenosine triphosphate (pH 7.0, 37°C); 0.4 s-1 for D-arabinose 1-phosphate (pH 7.0, 37°C); 1.2 s-1 for ITP (pH 7.0, 37°C); 1.5 s-1 for 7-deazaguanosine triphosphate (pH 7.0, 37°C); 2.5 s-1 for GTP (pH 7.0, 37°C); 2.6 s-1 for 8-oxoguanosine triphosphate (pH 7.0, 37°C); 3.6 s-1 for L-fucose 1-phosphate (pH 7.0, 37°C)
Names used: GFPP; GTP fucose pyrophosphorylase

Quirk, S.; Seley, K.L. Identification of catalytic amino acids in the human GTP fucose pyrophosphorylase active site (2005), Biochemistry, 44, 13172-13178.
Organisms: Homo sapiens
Substrates and products: GTP + L-fucose 1-phosphate -> diphosphate + GDP-L-fucose
KM: 0.0491 mM for GTP (pH 7.0, 37°C, mutant enzyme D427A); 0.0496 mM for GTP (pH 7.0, 37°C, mutant enzyme E566A); 0.0501 mM for GTP (pH 7.0, 37°C, mutant enzyme D299A); 0.0502 mM for GTP (pH 7.0, 37°C, wild-type enzyme); 0.0506 mM for GTP (pH 7.0, 37°C, mutant enzyme E574A); 0.0511 mM for GTP (pH 7.0, 37°C, mutant enzyme K479A); 0.0512 mM for GTP (pH 7.0, 37°C, mutant enzyme D184A); 0.0522 mM for GTP (pH 7.0, 37°C, mutant enzyme K478A); 0.0537 mM for GTP (pH 7.0, 37°C, mutant enzyme E289A); 0.0805 mM for GTP (pH 7.0, 37°C, mutant enzyme E297A); 0.127 mM for GTP (pH 7.0, 37°C, mutant enzyme E432A); 0.289 mM for GTP (pH 7.0, 37°C, mutant enzyme D77A); 0.422 mM for GTP (pH 7.0, 37°C, mutant enzyme E297A/E432A); 0.633 mM for GTP (pH 7.0, 37°C, mutant enzyme K482A)
kcat: 0.001 s-1 for GTP (pH 7.0, 37°C, mutant enzyme D77A); 0.001 s-1 for GTP (pH 7.0, 37°C, mutant enzyme E297A/E432A); 0.05 s-1 for GTP (pH 7.0, 37°C, mutant enzyme E432A); 0.19 s-1 for GTP (pH 7.0, 37°C, mutant enzyme K482A); 0.2 s-1 for GTP (pH 7.0, 37°C, mutant enzyme E297A); 2.2 s-1 for GTP (pH 7.0, 37°C, mutant enzyme K479A); 2.3 s-1 for GTP (pH 7.0, 37°C, mutant enzyme K478A); 2.4 s-1 for GTP (pH 7.0, 37°C, mutant enzyme E289A); 2.4 s-1 for GTP (pH 7.0, 37°C, mutant enzyme E574A); 2.5 s-1 for GTP (pH 7.0, 37°C, wild-type enzyme); 2.6 s-1 for GTP (pH 7.0, 37°C, mutant enzyme D184A); 2.6 s-1 for GTP (pH 7.0, 37°C, mutant enzyme D299A); 2.6 s-1 for GTP (pH 7.0, 37°C, mutant enzyme D427A); 2.6 s-1 for GTP (pH 7.0, 37°C, mutant enzyme E566A)
Variants: D184A (the ratio of turnover number to Km-value (for GTP) is 1.02fold higher than the wild-type ratio); D299A (the ratio of turnover number to Km-value (for GTP) is 1.04fold higher than the wild-type ratio); D427A (the ratio of turnover number to Km-value (for GTP) is 1.06fold lower than the wild-type ratio); D77A (the ratio of turnover number to Km-value (for GTP) is 16600fold lower than the wild-type ratio); E289A (the ratio of turnover number to Km-value (for GTP) is 1.1fold lower than the wild-type ratio); E297A (the ratio of turnover number to Km-value (for GTP) is 19.5fold lower than the wild-type ratio); E297A/E432A (the ratio of turnover number to Km-value (for GTP) is 24900fold lower than the wild-type ratio); E432A (the ratio of turnover number to Km-value (for GTP) is 113fold lower than the wild-type ratio); E566A (the ratio of turnover number to Km-value (for GTP) is 1.06fold higher than the wild-type ratio); E574A (the ratio of turnover number to Km-value (for GTP) is 1.05fold lower than the wild-type ratio); K478A (the ratio of turnover number to Km-value (for GTP) is 1.13fold lower than the wild-type ratio); K479A (the ratio of turnover number to Km-value (for GTP) is 1.15fold lower than the wild-type ratio); K482A (the ratio of turnover number to Km-value (for GTP) is 166fold lower than the wild-type ratio)
Names used: GFPP; GTP fucose pyrophosphorylase

Niittymaki, J.; Mattila, P.; Roos, C.; Huopaniemi, L.; Sjoblom, S.; Renkonen, R. Cloning and expression of murine enzymes involved in the salvage pathway of GDP-L-fucose (2004), Eur. J. Biochem., 271, 78-86.
Organisms: Mus musculus
Natural substrates and products: GTP + L-fucose 1-phosphate -> diphosphate + GDP-L-fucose (the enzyme is involved in the salvage pathway of GDP-L-fucose)
Source tissue: brain (high expression level); heart (low expression level); kidney (high expression level); liver (low expression level); lung (low expression level); ovary (high expression level); spleen (low expression level); testis (high expression level)
Names used: GDP-L-fucose pyrophosphorylase

Niittymaki, J.; Mattila, P.; Renkonen, R. Differential gene expression of GDP-L-fucose-synthesizing enzymes, GDP-fucose transporter and fucosyltransferase VII (2006), APMIS, 114, 539-548.
Organisms: Mus musculus, Rattus norvegicus
Natural substrates and products: L-fucose 1-phosphate + GTP -> GDP-L-fucose + diphosphate [Mus musculus]; L-fucose-1-phosphate + GTP -> GDP-L-fucose + diphosphate [Rattus norvegicus]
Localisation: cytosol [Mus musculus, Rattus norvegicus]
Source tissue: endothelial cell [Mus musculus]; kidney [Rattus norvegicus]; lymphoma cell [Mus musculus]; macrophage [Mus musculus]
Names used: GDP-L-fucose pyrophosphorylase [Mus musculus]; GDP-L-fucose pyrophosphorylase (Fpgt) [Rattus norvegicus]; GDP-L-fucose-synthesizing enzymes [Mus musculus, Rattus norvegicus]

Quirk, S.; Seley-Radtke, K.L. Purification, crystallization and preliminary X-ray characterization of the human GTP fucose pyrophosphorylase (2006), Acta Crystallogr. Sect. F, 62, 392-394.
Organisms: Homo sapiens
Natural substrates and products: GTP + L-fucose 1-phosphate <=> GDP-L-fucose + diphosphate
Metals and ions: Mg2+
Subunits: monomer
Molecular weight: 66600 Da
Crystal structure: hanging-drop vapor diffusion at 20°C
Names used: GTP fucose pyrophosphorylase (GFPP); guanosine triphosphate fucose pyrophosphorylase (GFPP)

Moriwaki, K.; Noda, K.; Nakagawa, T.; Asahi, M.; Yoshihara, H.; Taniguchi, N.; Hayashi, N.; Miyoshi, E. A high expression of GDP-fucose transporter in hepatocellular carcinoma is a key factor for increases in fucosylation (2007), Glycobiology, 17, 1311-1320.
Organisms: Homo sapiens
Natural substrates and products: L-fucose 1-phosphate + GTP -> GDP-L-fucose + diphosphate (salvage pathway)
Localisation: cytosol
Names used: GDP-fucose pyrophosphorylase

Kotake, T.; Hojo, S.; Tajima, N.; Matsuoka, K.; Koyama, T.; Tsumuraya, Y. A bifunctional enzyme with L-fucokinase and GDP-L-fucose pyrophosphorylase activities salvages free L-fucose in Arabidopsis (2008), J. Biol. Chem., 283, 8125-8135.
Organisms: Arabidopsis thaliana
Protein: ecotype Columbia (Col)
Natural substrates and products: GTP + L-fucose 1-phosphate -> diphosphate + GDP-L-fucose (the monosaccharide L-fucose is found as a constituent of cell wall polysaccharides and sugar moieties of glycoproteins and has important physiological functions in seed plants)
Substrates and products: GTP + L-fucose 1-phosphate -> diphosphate + GDP-L-fucose (strict substrate specificity, no activity with L-Ara-1-P, Gal-1-P, Glc-1-P, Man-1-P, Xyl-1-P, GlcA-1-P, and Glc-NAc-1-P as glycosyl donor, and it uses specifically GTP as the nucleotide donor); L-fucose-1-phosphate + GTP -> GDP-L-fucose + diphosphate
Metals and ions: Mg2+; Mn2+ (has only a poor effect on the GDP-L-Fuc pyrophosphorylase activity of rAtFKGP compared with Mg2+)
Inhibitors (-): diphosphate (addition of diphosphate strongly inhibits the formation of GDP-L-Fuc by rAtFKGPi)
KM: 0.052 mM for L-fucose-1-phosphate; 0.17 mM for GTP
Specific activity: 0.71 µmol/min/mg
Source tissue: cauline leaf (mature plant); cotyledon (seedling); flower (mature plant); flower bud (mature plant, relatively high expression of AtFKGP mRNA); inflorescence (mature plant); root (seedling); rosette leaf (mature plant); true leaf (seedling)
Molecular weight: 116400 Da (AtFKGP, calculated)
pH range: 6.5-8
Temperature range: 30-45 °C (rAtFKGP, GDP-L-Fuc pyrophosphorylase activity)
pI: 5.87 (calculated, theoretical isoelectric point)
Storage: -20°C, 50% (w/v) glycerol, 1 mM PMSF, 0.2 M NaCl, 50 mM Tris-HCl buffer, pH 7.5, 1 month, no loss of activity; 4°C, 1mM PMSF, 0.2 M NaCl, 50 mM Tris-HCl buffer, pH 7.5, 1 day, loss of more than 50% activity
Cloning: expression in BL21 (DE3) gold strain of Escherichia coli
Purification: Sepharose FF column, the recombinant protein fused to thioredoxin and His tags is partially purified by chelating chromatography
Names used: AtFKGP (bifunctional enzyme with L-fucokinase and GDP-L-Fuc pyrophosphorylase); GDP-L-Fuc pyrophosphorylase; GDP-L-fucose pyrophosphorylase

Wang, W.; Hu, T.; Frantom, P.A.; Zheng, T.; Gerwe, B.; Del Amo, D.S.; Garret, S.; Seidel, R.D.; Wu, P. Chemoenzymatic synthesis of GDP-L-fucose and the Lewis X glycan derivatives (2009), Proc. Natl. Acad. Sci. USA, 106, 16096-16101.
Organisms: Bacteroides fragilis
Protein: Bacteroides fragilis 9343
Natural substrates and products: GTP + beta-L-fucose 1-phosphate -> diphosphate + GDP-L-fucose
Substrates and products: GTP + 6,7-dideoxy-beta-L-galacto-hept-6-enopyranose 1-phosphate -> GDP-6,7-dideoxy-beta-L-galacto-hept-6-enopyranose + diphosphate; GTP + 6-azido-6-deoxy-beta-L-galactopyranose 1-phosphate -> GDP-6-azido-6-deoxy-beta-L-galactopyranose + diphosphate; GTP + 6-deoxy-6-fluoro-beta-L-galactopyranose 1-phosphate -> GDP-6-deoxy-6-fluoro-beta-L-galactopyranose + diphosphate; GTP + 6-O-methyl-beta-L-galactopyranose 1-phosphate -> GDP-6-O-methyl-beta-L-galactopyranose + diphosphate; GTP + alpha-D-(5-cyano)arabinopyranose 1-phosphate -> GDP-alpha-D-(5-cyano)arabinopyranose + diphosphate; GTP + alpha-D-arabinopyranose 1-phosphate -> GDP-alpha-D-arabinopyranose + diphosphate; GTP + beta-L-fucose 1-phosphate -> GDP-L-fucose + diphosphate; GTP + beta-L-galactopyranose 1-phosphate -> GDP-beta-L-galactopyranose + diphosphate
Metals and ions: requires the presence of divalent metal cations at the active site
KM: 0.012 mM for GTP; 0.03 mM for beta-L-fucose 1-phosphate
pH optimum: 7.5 (activity assay)
Temperature optimum: 37 °C (activity assay)
Cloning: into the vector pET-16b for expression in Escherichia coli cells
Application: synthesis (a chemoenzymatic model for the preparative-scale synthesis of a diverse array of GDP-fucose derivatives is reported)
Names used: FKP; GDP-fucose pyrophosphorylase; L-fucokinase/GDP-fucose pyrophosphorylase (bifunctional enzyme)

Quirk, S. Crystallization and preliminary X-ray characterization of the Vitis vinifera fucokinase:GDP-fucose pyrophosphorylase (2012), Acta Crystallogr. Sect. F, 68, 1109-1112.
Organisms: Vitis vinifera
Protein: D7UCW9
Substrates and products: ATP + beta-L-fucose 1-phosphate -> ADP-L-fucose + diphosphate; GTP + beta-L-fucose 1-phosphate -> GDP-L-fucose + diphosphate
KM: 0.2 mM for GTP (pH not specified in the publication, temperature not specified in the publication); 0.8 mM for ATP (pH not specified in the publication, temperature not specified in the publication)
kcat: 0.22 s-1 for ATP (pH not specified in the publication, temperature not specified in the publication); 1.55 s-1 for GTP (pH not specified in the publication, temperature not specified in the publication)
Subunits: x * 118800, calculated
Molecular weight: 118800 Da (x * 118800, calculated)
Storage: -20°C, recombinant protein with maltose-binding protein affinity tag, stable for at least three months
Crystal structure: to 2.6 A resolution. Space group P41212, a single enzyme monomer per asymmetric unit
Cloning: expresssion in Escherichia coli
Purification: recombinant protein with maltose-binding protein affinity tag
Names used: FKP

Liu, T.W.; Ito, H.; Chiba, Y.; Kubota, T.; Sato, T.; Narimatsu, H. Functional expression of L-fucokinase/guanosine 5-diphosphate-L-fucose pyrophosphorylase from Bacteroides fragilis in Saccharomyces cerevisiae for the production of nucleotide sugars from exogenous monosaccharides (2011), Glycobiology, 21, 1228-1236.
Organisms: Bacteroides fragilis, Bacteroides fragilis 9343
Protein: fkp (Q58T34) [Bacteroides fragilis, Bacteroides fragilis 9343]
Substrates and products: GTP + alpha-D-arabinopyranose 1-phosphate -> GDP-alpha-D-arabinopyranose + diphosphate [Bacteroides fragilis, Bacteroides fragilis 9343]; GTP + beta-L-fucose 1-phosphate -> GDP-L-fucose + diphosphate [Bacteroides fragilis, Bacteroides fragilis 9343]
Cloning: expression in Saccharomyces cerevisiae [Bacteroides fragilis]
Application: synthesis (functional expression of enzyme gene in Saccharomyces cerevisiae. The yeast cells synthesize GDP-L-fucose or GDP-D-arabinose upon exogenous addition of L-fucose or D-arabinose, respectively) [Bacteroides fragilis]

Chin, Y.; Seo, N.; Kim, J.; Seo, J. Metabolic engineering of Escherichia coli to produce 2'-fucosyllactose via salvage pathway of guanosine 5'-diphosphate (GDP)-l-fucose (2016), Biotechnol. Bioeng., 113, 2443-2452.
Organisms: Bacteroides fragilis, Bacteroides fragilis ATCC 25285
Protein: fkp (Q58T34) [Bacteroides fragilis, Bacteroides fragilis ATCC 25285]
Application: synthesis (engineering of Escherichia coli for efficient production of 2'-fucosyllactose by introduction of the fkp gene coding for fucokinase/GDP-L-fucose diphosphorylase from Bacteroides fragilis and the fucT2 gene encoding alpha-1,2-fucosyltransferase from Helicobacter pylori to produce 2'-fucosyllactose from fucose, lactose and glycerol. The yield and productivity are further improved by deletion of the fucI-fucK gene cluster coding for fucose isomerase and fuculose kinase. Fed-batch fermentation of the final strain results in 23.1 g/l of extracellular 2'-fucosyllactose and a productivity of 0.39 g/l/h) [Bacteroides fragilis]

Liu, Y.; Hu, H.; Wang, J.; Zhou, Q.; Wu, P.; Yan, N.; Wang, H.; Wu, J.; Sun, L. Cryo-EM structure of L-fucokinase/GDP-fucose pyrophosphorylase (FKP) in Bacteroides fragilis (2019), Protein Cell, 10, 365-369 .
Organisms: Bacteroides fragilis, Bacteroides fragilis 9343
Natural substrates and products: GTP + beta-L-fucose 1-phosphate <=> diphosphate + GDP-L-fucose [Bacteroides fragilis, Bacteroides fragilis 9343]
Metals and ions: Mg2+ (required) [Bacteroides fragilis]
Variants: A723R (the mutant shows about 75% GDP-fucose pyrophosphorylase activity compared to the wild type enzyme) [Bacteroides fragilis]; D594A (the mutant shows about 55% GDP-fucose pyrophosphorylase activity compared to the wild type enzyme) [Bacteroides fragilis]; D601A (the mutant shows about 40% GDP-fucose pyrophosphorylase activity compared to the wild type enzyme) [Bacteroides fragilis]; D762A (the mutant shows about 85% GDP-fucose pyrophosphorylase activity compared to the wild type enzyme) [Bacteroides fragilis]; G597A (the mutant shows about 20% GDP-fucose pyrophosphorylase activity compared to the wild type enzyme) [Bacteroides fragilis]; G598A (the mutant shows about 90% GDP-fucose pyrophosphorylase activity compared to the wild type enzyme) [Bacteroides fragilis]; G713A (the mutant shows about 125% GDP-fucose pyrophosphorylase activity compared to the wild type enzyme) [Bacteroides fragilis]; G715A (the mutant shows wild type GDP-fucose pyrophosphorylase activity) [Bacteroides fragilis]; G717A (the mutant shows wild type GDP-fucose pyrophosphorylase activity) [Bacteroides fragilis]; G757A (the mutant shows wild type GDP-fucose pyrophosphorylase activity) [Bacteroides fragilis]; G758A (the mutant shows wild type GDP-fucose pyrophosphorylase activity) [Bacteroides fragilis]; G759A (the mutant shows about 85% GDP-fucose pyrophosphorylase activity compared to the wild type enzyme) [Bacteroides fragilis]; G75A (the mutant shows about 60% GDP-fucose pyrophosphorylase activity compared to the wild type enzyme) [Bacteroides fragilis]; G76A (the mutant almost completely loses its GDP-fucose pyrophosphorylase activity) [Bacteroides fragilis]; G88A (the mutant almost completely loses its GDP-fucose pyrophosphorylase activity) [Bacteroides fragilis]; G899A (the mutant shows about 90% GDP-fucose pyrophosphorylase activity compared to the wild type enzyme) [Bacteroides fragilis]; G901A (the mutant shows about 87% GDP-fucose pyrophosphorylase activity compared to the wild type enzyme) [Bacteroides fragilis]; G902A (the mutant shows about 80% GDP-fucose pyrophosphorylase activity compared to the wild type enzyme) [Bacteroides fragilis]; H73A (the mutant shows about 40% GDP-fucose pyrophosphorylase activity compared to the wild type enzyme) [Bacteroides fragilis]; I721A (the mutant shows about 90% GDP-fucose pyrophosphorylase activity compared to the wild type enzyme) [Bacteroides fragilis]; K89A (the mutant almost completely loses its GDP-fucose pyrophosphorylase activity) [Bacteroides fragilis]; L722A (the mutant shows about 120% GDP-fucose pyrophosphorylase activity compared to the wild type enzyme) [Bacteroides fragilis]; P711A (the mutant shows about 120% GDP-fucose pyrophosphorylase activity compared to the wild type enzyme) [Bacteroides fragilis]; R592A (the mutant shows about 110% GDP-fucose pyrophosphorylase activity compared to the wild type enzyme) [Bacteroides fragilis]; R80A (the mutant almost completely loses its GDP-fucose pyrophosphorylase activity) [Bacteroides fragilis]; R82A (the mutant shows about 50% GDP-fucose pyrophosphorylase activity compared to the wild type enzyme) [Bacteroides fragilis]; S714A (the mutant shows about 130% GDP-fucose pyrophosphorylase activity compared to the wild type enzyme) [Bacteroides fragilis]; S719A (the mutant shows about 90% GDP-fucose pyrophosphorylase activity compared to the wild type enzyme) [Bacteroides fragilis]; S720A (the mutant shows about 75% GDP-fucose pyrophosphorylase activity compared to the wild type enzyme) [Bacteroides fragilis]; S78A (the mutant shows about 80% GDP-fucose pyrophosphorylase activity compared to the wild type enzyme) [Bacteroides fragilis]; T602A (the mutant shows about 90% GDP-fucose pyrophosphorylase activity compared to the wild type enzyme) [Bacteroides fragilis]; T718A (the mutant shows wild type GDP-fucose pyrophosphorylase activity) [Bacteroides fragilis]
Subunits: homotetramer (4 * 105000, calculated from amino acid sequence) [Bacteroides fragilis]
Molecular weight: 338000 Da (ultracentrifugation sedimentation velocity analysis) [Bacteroides fragilis]; 440159 Da (gel filtration) [Bacteroides fragilis]
Names used: FKP (bifunctional enzyme with L-fucokinase and GDP-fucose pyrophosphorylase activities) [Bacteroides fragilis]; GDP-fucose pyrophosphorylase [Bacteroides fragilis]; GFPP [Bacteroides fragilis]

Wang, H.; Zhang, C.; Yang, Q.; Feng, J.; Chen, H.; Gu, Z.; Zhang, H.; Chen, W.; Chen, Y. Production of GDP-L-fucose from exogenous fucose through the salvage pathway in Mortierella alpina (2016), RSC Adv., 6, 46308-46316 .
Organisms: Mortierella alpina
Natural substrates and products: GTP + beta-L-fucose 1-phosphate -> diphosphate + GDP-L-fucose
Metals and ions: Mg2+ (maximum activity at 4 mM. No activity can be detected when the Mg2+ concentration is below 1 nM); K+, Mn2+, Co2+, Ca2+, Cu2+, Zn2+, Ni2+, Hg2+, and Fe2+ have little effect on the enzyme activity
Activators (+): L-fucose
Inhibitors (-): EDTA; Mg2+ (Mg2+ is inhibitory at concentrations higher than 4 mM)
KM: 0.075 mM for beta-L-fucose 1-phosphate (at pH 7.0 and 30°C)
Subunits: x * 69000, SDS-PAGE
pH optimum: 7
Temperature optimum: 30 °C
pI: 5.9 (calculated from amino acid sequence)
pH stability: 3-12 (less than 30% enzyme activity is retained after incubation at pH 3.0 and pH 12.0 at 4°C for 2 h)
Thermal stability: 12-50 °C (the enzyme retains 40% of its initial activity after 1.5 h of exposure at 12°C, and loses more than 50% of its initial activity after 1 h of exposure at 20°C, 28°C and 37°C. The enzyme loses nearly 100% of its activity after 30 min of exposure above 50°C)
Cloning: expressed in Escherichia coli BL21(DE3) Gold cells
Purification: nickel ion affinity column chromatography
Names used: GDP-L-fucose pyrophosphorylase; GFPP